Flusilazole
KEGG compound C18733

Properties
  Formula: C16H15F2N3Si
  Exact mass: 315.1003
  Mol weight: 315.3927

Classification
  Pesticides > Pesticides > Fungicides > Conazole fungicides

Cross-references
  CAS: 85509-19-9
  PubChem: 124489407
  ChEBI: 81922
